An enzyme

This enzyme is Deleted entry.
EC 4.1.1.27
Class: Lyases > Carbon-carbon lyases > Carboxy-lyases

## Comment
Deleted entry: tryptophan decarboxylase. Now included with EC 4.1.1.28 aromatic-L-amino-acid decarboxylase

## History
EC 4.1.1.27 created 1961, deleted 1972
